CIDEA (cell death-inducing DFFA-like effector a)
Signalling relations curated in SPIKE. Organism: Homo sapiens.

Interacts with: ZBTB16 (IP) [PMID 16169070]